MNXR119924: prochaetoglobosin I oxygenase

Reaction: prochaetoglobosin I (MNXM1100645) + a reduced flavin (MNXM728238) + O2 (MNXM735438) = prochaetoglobosin IV (MNXM1105044) + an oxidized flavin (MNXM729100) + H2O (WATER)
Not balanced or not checked.
Compounds:
- prochaetoglobosin I (MNXM1100645; metacycM:CPD-17428), C32H38N2O2, charge 0, SMILES CC1=C[C@@H]2/C=C/C[C@H](C)/C=C(\C)CC/C=C/C(=O)[C@]23C(=O)N[C@@H](CC2=CNC4=CC=CC=C24)[C@@H]3[C@@H]1C
- a reduced flavin (MNXM728238; chebi:62787), C12H11N4O2*, charge 0, SMILES [*]N1C2=CC(C)=C(C)C=C2NC2=C1NC(=O)NC2=O
- O2 (MNXM735438; chebi:15379), O2, charge 0, SMILES O=O
- prochaetoglobosin IV (MNXM1105044; metacycM:CPD-17431), C32H38N2O3, charge 0, SMILES C/C1=C\[C@@H](C)C/C=C/[C@H]2[C@@H]3O[C@]3(C)[C@@H](C)[C@H]3[C@H](CC4=CNC5=CC=CC=C45)NC(=O)[C@]32C(=O)/C=C/CC1
- an oxidized flavin (MNXM729100; chebi:60531), C12H8N4O2*, charge -1, SMILES [*]N1C2=CC(C)=C(C)C=C2N=C2C(=O)[N-]C(=O)N=C21
- H2O (WATER; mnx:WATER), H2O, charge 0, SMILES [H]O[H]
EC numbers: 1.14.14

The same reaction in each source database:
- MetaCyc RXN-16185 (prochaetoglobosin I oxygenase): prochaetoglobosin I + dioxygen + a reduced [NADPH-hemoprotein reductase] => prochaetoglobosin IV + an oxidized [NADPH-hemoprotein reductase] + H2O
